Pathway figure: Triangle Relationship Between Long Noncoding RNA, RIG-I-like Receptor Signaling Pathway, and Glycolysis
Paper: The Triangle Relationship Between Long Noncoding RNA, RIG-I-like Receptor Signaling Pathway, and Glycolysis. Zhihua Ren, et al. Front Microbiol. 2021;12:807737. PMC8670088, F3
Possible Homo sapiens genes, matched automatically to the figure's text: MAVS, TBK1, IRF3
Possible Mus musculus genes, matched automatically to the figure's text: Hk, Mavs, Tbk1, Irf3, Ifna

Caption: Mitochondrial antiviral signaling protein (MAVS) is a bridge between immunity and glycolysis. Viruses promote hexokinase (HK) activity and lactate production and subsequently impress TANK-binding kinase 1 (TBK1)-IRF3 activation and IFN-I production. Mitochondria HK activity inactivated, and glycolysis is suffered blocks during RIG-I-like receptor (RLR) activation. Lactate negatively regulates RLR-mitochondrial antiviral signaling protein (MAVS) signaling and following reactions.
